A human disease entry

[Genes]
  EPX (eosinophil peroxidase)

Name of this disease: Eosinophil peroxidase deficiency
KEGG disease H01094
Category: Immune system disease

Eosinophil peroxidase deficiency is a rare autosomal recessive abnormality of eosinophil granulocytes characterized by decreased or absent peroxidase activity and decreased volume of the granule matrix. Eosinophils are a hallmark of allergic diseases and helminth infection.

[Classification]
  Human diseases in ICD-11 classification > 04 Diseases of the immune system > Primary immunodeficiencies > 4A00  Primary immunodeficiencies due to disorders of innate immunity

[Cross-references]
  ICD-11: 4A00.0Y
  MeSH: C564893
  OMIM: 261500

[References]
  Romano M et al. Hereditary eosinophil peroxidase deficiency: immunochemical and spectroscopic studies and evidence for a compound heterozygosity of the defect. Proc Natl Acad Sci U S A 91:12496-500 (1994) PMID:7809065
  Specht S et al. Lack of eosinophil peroxidase or major basic protein impairs defense against murine filarial infection. Infect Immun 74:5236-43 (2006) doi:10.1128/IAI.00329-06
  Forbes E et al. Immunopathogenesis of experimental ulcerative colitis is mediated by eosinophil peroxidase. J Immunol 172:5664-75 (2004) doi:10.4049/jimmunol.172.9.5664
